Automatic matches of the figure's words to Homo sapiens gene names (unchecked): CYP7A1, DHCR7, CH25H, CYP27A1
Automatic matches of the figure's words to Mus musculus gene names (unchecked): Cyp7a1, Hc, Dhcr7, Ch25h, Cyp27a1, oh

Caption: Steroidogenic pathway with oxysterols followed in this study.Abbreviations: CHEH – cholesterol epoxide hydrolase, CH25H – cholesterol 25-hydroxylase, CYP – cytochrome P450, DHCR7 – dehydrocholesterol reductase, ROS – reactive oxygen species.
Paper: Plasma oxysterol levels in luminal subtype breast cancer patients are associated with clinical data. Alzbeta Kloudova-Spalenkova, et al. J Steroid Biochem Mol Biol. ;197:105566-105566. PMC7015808, F1
Pathway figure: Steroidogenic pathway with oxysterols followed in this study.Abbreviations: CHEH – cholesterol epoxide hydrolase, CH25H – cholesterol 25-hydroxylase, CYP – cytochrome P450, DHCR7 – dehydrocholesterol reductase, ROS – reactive oxygen species
